Reaction: H+ + NADPH + Quinonoid 6,7-dimethyl dihydropterin <-> NADP+ + 6,7-Dimethyl tetrahydropterin (SABIO-RK)

Leishmania major: 6,7-dihydropteridine reductase (EC 1.5.1.34), PTR1 (Q01782). Source: Dissecting the metabolic roles of pteridine reductase 1 in Trypanosoma brucei and Leishmania major (PMID 21239486).
  - Quinonoid 6,7-dimethyl dihydropterin + NADPH + H+ => 6,7-Dimethyl tetrahydropterin + NADP+; rate law Allosteric feedback inhibition; recombinant; pH 7.4, 25 °C; kcat/Km(Quinonoid 6,7-dimethyl dihydropterin) 2.1e+04 M^-1 s^-1, concentration(unknown compound) 8.5e-08 M, concentration(NADPH) 5e-05 M, Km(Quinonoid 6,7-dimethyl dihydropterin) 2.1e-05 ± 4.3e-06 M, kcat 0.44 s^-1, Ki(Quinonoid 6,7-dimethyl dihydropterin) 9.22e-05 ± 1.89e-05 M, concentration(Quinonoid 6,7-dimethyl dihydropterin) 0 to 0.0003 M
Trypanosoma brucei: 6,7-dihydropteridine reductase (EC 1.5.1.34), PTR1 (O76290). Source: Dissecting the metabolic roles of pteridine reductase 1 in Trypanosoma brucei and Leishmania major (PMID 21239486).
  - NADPH + H+ + Quinonoid 6,7-dimethyl dihydropterin => 6,7-Dimethyl tetrahydropterin + NADP+; rate law Allosteric feedback inhibition; recombinant; pH 7.4, 25 °C; concentration(NADPH) 5e-05 M, Ki(Quinonoid 6,7-dimethyl dihydropterin) 0.000475 ± 9.1e-05 M, kcat/Km(Quinonoid 6,7-dimethyl dihydropterin) 2.6e+04 M^-1 s^-1, concentration(Quinonoid 6,7-dimethyl dihydropterin) 0 to 0.0003 M, concentration(unknown compound) 8.5e-08 M, kcat 0.43 s^-1, Km(Quinonoid 6,7-dimethyl dihydropterin) 1.66e-05 ± 1.9e-06 M